MNXR102730: Phosphatidylinositol 4,5-bisphosphate phospholipase C (C16:0, C18:1)

Reaction: 1D-myo-inositol 1,4,5-trisphosphate + Diacylglycerol (homo sapiens, C16:0, C18:1) cytosol = Phosphatidylinositol 4,5-bisphosphate (homo sapiens, C16:0, C18:1) + H2O
Not balanced or not checked.
Compounds:
- 1D-myo-inositol 1,4,5-trisphosphate (MNXM1103971; chebi:203600), C6H9O15P3, charge -6, SMILES O=P([O-])([O-])O[C@@H]1[C@H](O)[C@H](O)[C@@H](OP(=O)([O-])[O-])[C@H](OP(=O)([O-])[O-])[C@H]1O
- Diacylglycerol (homo sapiens, C16:0, C18:1) cytosol (MNXM145898; biggM:dag_hs_16_0_18_1)
- Phosphatidylinositol 4,5-bisphosphate (homo sapiens, C16:0, C18:1) (MNXM146602; biggM:pail45p_hs_16_0_18_1)
- H2O (WATER; mnx:WATER), H2O, charge 0, SMILES [H]O[H]

The same reaction in each source database:
- BiGG PI45PLC_16_0_18_1 (Phosphatidylinositol 4,5-bisphosphate phospholipase C (C16:0, C18:1)): H+ + 1D myo Inositol 1 4 5 trisphosphate C6H9O15P3 + Diacylglycerol (homo sapiens, C16:0, C18:1) cytosol = H2O H2O + Phosphatidylinositol 4,5-bisphosphate (homo sapiens, C16:0, C18:1)
